iCBG21FR (BioModels MODEL2102050001): G cgb00332
Organism: Corynebacterium glutamicum ATCC 13032
2 reactions and 1 gene.

1. Glutamate-5-semialdehyde dehydrogenase (G5SD), EC 1.2.1.41
   H+ + L-Glutamate 5-phosphate + Nicotinamide adenine dinucleotide phosphate - reduced => L-Glutamate 5-semialdehyde + Phosphate + Nicotinamide adenine dinucleotide phosphate  (cytosol)
   Genes: lcl_NC_006958_1_prot_WP_003859321_1_2237
   Rhea 19541, 19542; KEGG R03313; MetaNetX MNXR99896

2. Glutamate 5 semialdehyde dehydrogenase (G5SD2), EC 1.2.1.41
   Nicotinamide adenine dinucleotide - reduced + L-Glutamate 5-phosphate + H+ => Nicotinamide adenine dinucleotide + Phosphate + L-Glutamate 5-semialdehyde  (cytosol)
   Genes: lcl_NC_006958_1_prot_WP_003859321_1_2237
   MetaNetX MNXR99898